Target: OPN4
Organism: Homo sapiens
Identifier: Q9UHM6
Protein name: Melanopsin

Regulation collected from pathway and interaction resources:
- Signalling regulators without a cited paper, each activates OPN4: GRK2, LCT, POMC [KEGG]

Intercellular roles and location: cell surface, extracellular, intracellular, ion channel, plasma membrane, plasma membrane transmembrane, receptor, transmembrane, transporter